Pathway figure: MAPK pathway activation selectively inhibits ASCL1-driven small cell lung cancer
Paper: MAPK pathway activation selectively inhibits ASCL1-driven small cell lung cancer. Rebecca Caeser, et al. iScience. 2021 Nov 19;24(11):103224. PMC8528729, AF1
Automatic matches of the figure's words to Homo sapiens gene names (unchecked): SCLC1, POU2F3, YAP1, NEUROD1, ASCL1, EPHB2, MAPK1, MAPK3, WARS1

Caption: Figure
